Enzyme: sphingolipid 8-(E)-desaturase
EC 1.14.19.18
Class: Oxidoreductases > Acting on paired donors, with incorporation or reduction of molecular oxygen > With oxidation of a pair of donors resulting in the reduction of O2 to two molecules of water
Systematic name: (4E)-sphing-4-enine ceramide,ferrocytochrome b5:oxygen oxidoreductase (8,9-trans dehydrogenating)
Also called: 8-sphingolipid desaturase (ambiguous); 8 fatty acid desaturase (ambiguous); DELTA8-sphingolipid desaturase (ambiguous)

[Reaction]
* a (4E)-sphing-4-enine ceramide + 2 ferrocytochrome b5 + O2 + 2 H+ = a (4E,8E)-sphing-4,8-dienine ceramide + 2 ferricytochrome b5 + 2 H2O

[Reactions in KEGG]
* N-Acylsphingosine + 2 Ferrocytochrome b5 + Oxygen + 2 H+ <=> (4E,8E)-Sphinga-4,8-dienine ceramide + 2 Ferricytochrome b5 + 2 H2O (R11005)

[Substrates]
* (4E)-sphing-4-enine ceramide; ferrocytochrome b5; O2; H+

[Products]
* (4E,8E)-sphing-4,8-dienine ceramide; ferricytochrome b5; H2O

[Comment]
* The enzyme, characterized from the yeasts Kluyveromyces lactis and Candida albicans [1] and from the diatom Thalassiosira pseudonana [2], introduces a trans double bond at the 8-position of sphingoid bases in sphingolipids. The enzyme determines the position of the double bond by its distance from the alcohol end of the sphingoid base, and contains a cytochrome b5 domain that acts as the direct electron donor to the active site of the desaturase [3]. The homologous enzymes from higher plants, EC 1.14.19.29, sphingolipid 8-(E/Z)-desaturase, act on phytosphinganine (4-hydroxysphinganine) and produces a mixture of trans and cis isomers.

[Orthologs]
* sphingolipid 8-(E)-desaturase (SLD, K13076)

[History]
* EC 1.14.19.18 created 2015

[References]
* Takakuwa N et al. Isolation and characterization of the genes encoding delta(8)-sphingolipid desaturase from Saccharomyces kluyveri and Kluyveromyces lactis. Curr Microbiol 45:459-61 (2002) PMID:12402089
* Tonon T et al. Fatty acid desaturases from the microalga Thalassiosira pseudonana. FEBS J 272:3401-12 (2005) PMID:15978045
* Oura T and Kajiwara S. Disruption of the sphingolipid Delta8-desaturase gene causes a delay in morphological changes in Candida albicans. Microbiology 154:3795-803 (2008) PMID:19047747
